Relations of Homo sapiens TRMT112 in Comparative Toxicogenomics Database, through Pathway Commons
Pathway Commons computed the links between genes from records about chemicals. Many just mean that two genes share a chemical or a treatment in the cited papers.

TRMT112 has its expression controlled by ESR2 [PMID 20884965].
TRMT112 has its state changed by AQP7 [PMID 11972053, 32406909]; AQP9 [PMID 11972053, 19341753, 32406909]; AS3MT [PMID 28537708, 32406909]; CTSL [PMID 23968587, 32406909]; GSTO1 [PMID 16930657, 32406909]; OGA; PNP [PMID 12928150, 19248796, 32406909]; SLCO1B1 [PMID 16479312, 32406909].
TRMT112 is affected by CGP 52608 [PMID 28238834]; Delta(9)-tetrahydrocannabinol [PMID 29691375, 32103029]; N(alpha)-methyl-L-tryptophan [PMID 31054353]; Vitamin E [PMID 19244175]; acrylamide [PMID 32763439]; arsenite(3-) [PMID 32406909]; atrazine [PMID 22378314]; bisphenol A [PMID 30903817]; cadmium atom [PMID 35301059]; caffeine [PMID 35688186]; carbamazepine [PMID 25979313]; chloropicrin [PMID 26352163, 28476498]; cyclosporin A [PMID 20106945, 25562108, 27989131]; diazinon [PMID 22964155]; disodium selenite [PMID 18175754]; doxorubicin [PMID 29803840]; enzyme inhibitor [PMID 23301498]; genistein [PMID 20884965]; ivermectin [PMID 32959892]; sodium arsenite [PMID 29319823, 34032870]; sunitinib [PMID 31533062]; tunicamycin [PMID 29453283]; valproic acid [PMID 29154799].
TRMT112 is in a complex with G3BP1; RORA.